Type: complex
Organism: Homo sapiens

Targets:
1. [this complex] up-regulates the quantity of ribosomal RNA (small molecule) by chemical modification. PMID 40413743

Regulator: Ribonuclease MRP complex
Identifier: SIGNOR-C570
Members: POP7, RPP14, POP5, POP4, RPP30, C18orf21, POP1, RPP25, RPP38, RPP40, NEPRO